One subsystem of iECD_1391, a genome-scale metabolic model of Escherichia coli BL21(DE3): 329 reactions and 243 genes (part 3 of 3).

- ATP [cytosol] + H2O [cytosol] + Phosphatidylglycerophosphate (dioctadecanoyl, n-C18:0) [cytosol] → ADP [cytosol] + H+ [cytosol] + Phosphatidylglycerophosphate (dioctadecanoyl, n-C18:0) [periplasm] + Phosphate [cytosol]. Phosphatidylglycerophosphate transport via ABC system (n-C18:0, periplasm), encoded by msbA [ECD_00918]. MetaNetX MNXR102555.
- ATP [cytosol] + H2O [cytosol] + Phosphatidylglycerophosphate (dioctadec-11-enoyl, n-C18:1) [cytosol] → ADP [cytosol] + H+ [cytosol] + Phosphatidylglycerophosphate (dioctadec-11-enoyl, n-C18:1) [periplasm] + Phosphate [cytosol]. Phosphatidylglycerophosphate transport via ABC system (n-C18:1, periplasm), encoded by msbA [ECD_00918]. MetaNetX MNXR102558.
- ATP [cytosol] + H2O [cytosol] + Phosphatidylethanolamine (didodecanoyl, n-C12:0) [cytosol] → ADP [cytosol] + H+ [cytosol] + Phosphatidylethanolamine (didodecanoyl, n-C12:0) [periplasm] + Phosphate [cytosol]. Phosphatidylethanolamine transport via ABC system (n-C12:0, periplasm), encoded by msbA [ECD_00918]. MetaNetX MNXR102441.
- ATP [cytosol] + H2O [cytosol] + Phosphatidylethanolamine (ditetradecanoyl, n-C14:0) [cytosol] → ADP [cytosol] + H+ [cytosol] + Phosphatidylethanolamine (ditetradecanoyl, n-C14:0) [periplasm] + Phosphate [cytosol]. Phosphatidylethanolamine transport via ABC system (n-C14:0, periplasm), encoded by msbA [ECD_00918]. MetaNetX MNXR102442.
- ATP [cytosol] + H2O [cytosol] + Phosphatidylethanolamine (ditetradec-7-enoyl, n-C14:1) [cytosol] → ADP [cytosol] + H+ [cytosol] + Phosphatidylethanolamine (ditetradec-7-enoyl, n-C14:1) [periplasm] + Phosphate [cytosol]. Phosphatidylethanolamine transport via ABC system (n-C14:1, periplasm), encoded by msbA [ECD_00918]. MetaNetX MNXR102443.
- ATP [cytosol] + H2O [cytosol] + Phosphatidylethanolamine (dihexadecanoyl, n-C16:0) [cytosol] → ADP [cytosol] + H+ [cytosol] + Phosphatidylethanolamine (dihexadecanoyl, n-C16:0) [periplasm] + Phosphate [cytosol]. Phosphatidylethanolamine transport via ABC system (n-C16:0, periplasm), encoded by msbA [ECD_00918]. MetaNetX MNXR102444.
- ATP [cytosol] + H2O [cytosol] + Phosphatidylethanolamine (dihexadec-9enoyl, n-C16:1) [cytosol] → ADP [cytosol] + H+ [cytosol] + Phosphatidylethanolamine (dihexadec-9enoyl, n-C16:1) [periplasm] + Phosphate [cytosol]. Phosphatidylethanolamine transport via ABC system (n-C16:1, periplasm), encoded by msbA [ECD_00918]. MetaNetX MNXR102445.
- ATP [cytosol] + H2O [cytosol] + Phosphatidylethanolamine (dioctadecanoyl, n-C18:0) [cytosol] → ADP [cytosol] + H+ [cytosol] + Phosphatidylethanolamine (dioctadecanoyl, n-C18:0) [periplasm] + Phosphate [cytosol]. Phosphatidylethanolamine transport via ABC system (n-C18:0, periplasm), encoded by msbA [ECD_00918]. MetaNetX MNXR102450.
- ATP [cytosol] + H2O [cytosol] + Phosphatidylethanolamine (dioctadec-11-enoyl, n-C18:1) [cytosol] → ADP [cytosol] + H+ [cytosol] + Phosphatidylethanolamine (dioctadec-11-enoyl, n-C18:1) [periplasm] + Phosphate [cytosol]. Phosphatidylethanolamine transport via ABC system (n-C18:1, periplasm), encoded by msbA [ECD_00918]. MetaNetX MNXR102459.
- ATP [cytosol] + H2O [cytosol] + Protoheme [cytosol] → ADP [cytosol] + H+ [cytosol] + Protoheme [periplasm] + Phosphate [cytosol]. Protoheme transport via ABC system (periplasm) (EC 3.6.3.41), encoded by ccmA [ECD_02128] and ccmB [ECD_02127] and ccmC [ECD_02126] and ccmD [ECD_02125] and ccmE [ECD_02124]. Rhea 19261, 19262; MetaNetX MNXR102624.
- H+ [periplasm] + L-Phenylalanine [periplasm] ⇌ H+ [cytosol] + L-Phenylalanine [cytosol]. L-phenylalanine reversible transport via proton symport (periplasm), encoded by yddG [ECD_01431] or aroP [ECD_00111] or pheP [ECD_00537]. Rhea 28926, 28923; MetaNetX MNXR102635.
- H+ [periplasm] + Phenylpropanoate [periplasm] ⇌ H+ [cytosol] + Phenylpropanoate [cytosol]. 3-phenylpropionate transport via proton symport, reversible (periplasm), encoded by hcaT [ECD_02428]. MetaNetX MNXR103135.
- ATP [cytosol] + H2O [cytosol] + L-Prolinylglycine [periplasm] → ADP [cytosol] + H+ [cytosol] + Phosphate [cytosol] + L-Prolinylglycine [cytosol]. L-Prolinylglycine (Pro-Gly) transport via ABC system (periplasm), encoded by dppA [ECD_03395] and dppB [ECD_03394] and dppC [ECD_03393] and dppD [ECD_03392] and dppF [ECD_03391]. MetaNetX MNXR103190.
- Sodium [periplasm] + (R)-Pantothenate [periplasm] → Sodium [cytosol] + (R)-Pantothenate [cytosol]. Pantothenate sodium symporter (periplasm), encoded by panF [ECD_03116]. Rhea 29927, 29930; MetaNetX MNXR103054.
- ATP [cytosol] + H2O [cytosol] + L-Proline [periplasm] → ADP [cytosol] + H+ [cytosol] + Phosphate [cytosol] + L-Proline [cytosol]. L-proline transport via ABC system (periplasm), encoded by proV [ECD_02533] and proW [ECD_02534] and proX [ECD_02535]. Rhea 29816, 29817; MetaNetX MNXR103210.
- H+ [periplasm] + L-Proline [periplasm] ⇌ H+ [cytosol] + L-Proline [cytosol]. L-proline reversible transport via proton symport (periplasm), encoded by proP [ECD_03982]. Rhea 28963, 28964; MetaNetX MNXR103211.
- Sodium [periplasm] + L-Proline [periplasm] → Sodium [cytosol] + L-Proline [cytosol]. Na+/Proline-L symporter (periplasm), encoded by putP [ECD_01018]. Rhea 28968, 28969; MetaNetX MNXR103197.
- H+ [periplasm] + Psicoselysine [periplasm] → H+ [cytosol] + Psicoselysine [cytosol]. Psicoselysine transport via proton symport (periplasm), encoded by yhfM [ECD_03221]. MetaNetX MNXR103227.
- Propanal [cytosol] ⇌ Propanal [periplasm]. Propanal transport via channel (periplasm), no gene assigned. MetaNetX MNXR103071.
- Sodium [periplasm] + Propionate (n-C3:0) [periplasm] → Sodium [cytosol] + Propionate (n-C3:0) [cytosol]. Na+/Propionate symporter (periplasm), encoded by putP [ECD_01018]. MetaNetX MNXR103093.
- ATP [cytosol] + H2O [cytosol] + Putrescine [periplasm] → ADP [cytosol] + H+ [cytosol] + Phosphate [cytosol] + Putrescine [cytosol]. Putrescine transport via ABC system (periplasm) (EC 3.6.3.31), encoded by (potF [ECD_00859] and potG [ECD_00860] and potH [ECD_00861] and potI [ECD_00862]) or (potA [ECD_01124] and potB [ECD_01123] and potC [ECD_01122] and potD [ECD_01121]) or (ydcS [ECD_01397] and ydcT [ECD_01398] and ydcU [ECD_01399] and ydcV [ECD_01400]). Rhea 29998, 29996; MetaNetX MNXR103338.
- Ornithine [cytosol] + Putrescine [periplasm] ⇌ Ornithine [periplasm] + Putrescine [cytosol]. Putrescine/ornithine antiporter (periplasm), encoded by potE [ECD_00648]. Rhea 28828, 28830; MetaNetX MNXR103336.
- L-Arginine [periplasm] + Ornithine [cytosol] ⇌ L-Arginine [cytosol] + Ornithine [periplasm]. Arginine/ornithine antiporter (periplasm), encoded by ydgI [ECD_01574]. Rhea 34994, 34993; MetaNetX MNXR95946.
- Agmatine [cytosol] + L-Arginine [periplasm] ⇌ Agmatine [periplasm] + L-Arginine [cytosol]. Arginine/agmatine antiport (periplasm), encoded by yjdE [ECD_03986]. Rhea 29654, 29653; MetaNetX MNXR95938.
- L-Arginine [cytosol] + H+ [periplasm] → L-Arginine [periplasm] + H+ [cytosol]. L-arginine transport out via proton antiport (cytoplasm to periplasm), encoded by yggA [ECD_02754]. MetaNetX MNXR95954.
- L-Arginine [periplasm] + ATP [cytosol] + H2O [cytosol] → ADP [cytosol] + L-Arginine [cytosol] + H+ [cytosol] + Phosphate [cytosol]. L-arginine transport via ABC system (periplasm) (EC 3.6.3.21), encoded by (argT [ECD_02235] and hisM [ECD_02232] and hisP [ECD_02231] and hisQ [ECD_02233]) or (artI [ECD_00868] and artJ [ECD_00865] and artM [ECD_00866] and artP [ECD_00869] and artQ [ECD_00867]). Rhea 29880, 29882; MetaNetX MNXR95952.
- ATP [cytosol] + H2O [cytosol] + Ornithine [periplasm] → ADP [cytosol] + H+ [cytosol] + Ornithine [cytosol] + Phosphate [cytosol]. Ornithine transport via ABC system (periplasm) (EC 3.6.3.21), encoded by argT [ECD_02235] and hisM [ECD_02232] and hisP [ECD_02231] and hisQ [ECD_02233]. Rhea 29883, 29885; MetaNetX MNXR102222.
- H+ [periplasm] + Putrescine [periplasm] → H+ [cytosol] + Putrescine [cytosol]. Putrescine transport in via proton symport, encoded by ycjJ [ECD_01273] or potE [ECD_00648]. Rhea 28891, 28892; MetaNetX MNXR103340.
- Pyridoxamine [periplasm] → Pyridoxamine [cytosol]. Pyridoxamine import, no gene assigned. Rhea 28468, 28467; MetaNetX MNXR103358.
- Pyridoxine [periplasm] → Pyridoxine [cytosol]. Pyridoxine import, no gene assigned. Rhea 28472, 28470; MetaNetX MNXR103364.
- Pyridoxal [periplasm] → Pyridoxal [cytosol]. Pyridoxal import, no gene assigned. Rhea 28462, 28465; MetaNetX MNXR103370.
- Quinate [periplasm] ⇌ Quinate [cytosol]. Quinate transport (periplasm), no gene assigned. Rhea 35197, 35195; MetaNetX MNXR103397.
- Phosphoenolpyruvate [cytosol] + D-Sorbitol [periplasm] → Pyruvate [cytosol] + D-Sorbitol 6-phosphate [cytosol]. D-sorbitol transport via PEP:Pyr PTS (periplasm), encoded by ptsH [ECD_02315] and ptsI [ECD_02316] and srlA [ECD_02552] and srlB [ECD_02554] and srlE [ECD_02553]. MetaNetX MNXR104290.
- ATP [cytosol] + H2O [cytosol] + D-Ribose [periplasm] → ADP [cytosol] + H+ [cytosol] + Phosphate [cytosol] + D-Ribose [cytosol]. D-ribose transport via ABC system (periplasm) (EC 3.6.3.17), encoded by (yjfF [ECD_04099] and ytfQ [ECD_04096] and ytfR [ECD_04097] and ytfT [ECD_04098]) or (alsA [ECD_03959] and alsB [ECD_03960] and alsC [ECD_03958]). Rhea 29904, 29905; MetaNetX MNXR104034.
- H+ [periplasm] + L-Rhamnose [periplasm] → H+ [cytosol] + L-Rhamnose [cytosol]. L-rhamnose transport via proton symport (periplasm), encoded by rhaT [ECD_03793]. Rhea 29949, 29950; MetaNetX MNXR104041.
- H+ [periplasm] + L-Serine [periplasm] ⇌ H+ [cytosol] + L-Serine [cytosol]. L-serine reversible transport via proton symport (periplasm), encoded by sdaC [ECD_02641] or tdcC [ECD_02983]. Rhea 28888, 28887; MetaNetX MNXR104352.
- Sodium [periplasm] + L-Serine [periplasm] → Sodium [cytosol] + L-Serine [cytosol]. L-serine via sodium symport (periplasm), encoded by ygjU [ECD_02958]. Rhea 29576, 29577; MetaNetX MNXR104346.
- Phosphoenolpyruvate [cytosol] + Sucrose [periplasm] → Pyruvate [cytosol] + Sucrose 6-phosphate [cytosol]. Sucrose transport via PEP:Pyr  (periplasm), encoded by crr [ECD_02317] and yfeV [ECD_02329] and ptsH [ECD_02315] and ptsI [ECD_02316]. MetaNetX MNXR104643.
- ATP [cytosol] + H2O [cytosol] + Sulfoacetate [periplasm] → ADP [cytosol] + H+ [cytosol] + Phosphate [cytosol] + Sulfoacetate [cytosol]. Sulfoacetate transport via ABC system (periplasm), encoded by ssuA [ECD_00940] and ssuB [ECD_00937] and ssuC [ECD_00938]. MetaNetX MNXR104645.
- H+ [periplasm] + Shikimate [periplasm] → H+ [cytosol] + Shikimate [cytosol]. Shikimate transport in via proton symport (periplasm), encoded by shiA [ECD_01893]. Rhea 28973, 28972; MetaNetX MNXR104393.
- 3 H+ [periplasm] + D-tartrate [periplasm] → 3 H+ [cytosol] + D-tartrate [cytosol]. D-tartrate transport via proton symport (3 H) (periplasm), encoded by dcuB [ECD_03994]. MetaNetX MNXR104725.
- ATP [cytosol] + H2O [cytosol] + Taurine [periplasm] → ADP [cytosol] + H+ [cytosol] + Phosphate [cytosol] + Taurine [cytosol]. Taurine transport via ABC system (periplasm) (EC 3.6.3.36), encoded by tauA [ECD_00315] and tauB [ECD_00316] and tauC [ECD_00317]. Rhea 14614, 14615; MetaNetX MNXR104732.
- Protein disulfide isomerase II (oxidized) [periplasm] + Fused thiol:disulfide interchange protein (reduced) [cytosol] → Protein disulfide isomerase II (reduced) [periplasm] + Fused thiol:disulfide interchange protein (oxidized) [cytosol]. Thiol:disulfide reductase (DsbC), encoded by dsbC [ECD_02725] and dsbD [ECD_04006]. MetaNetX MNXR104764.
- Fused thiol:disulfide interchange protein (reduced) [cytosol] + Periplasmic disulfide isomerase/thiol-disulphide oxidase (oxidized) [periplasm] → Fused thiol:disulfide interchange protein (oxidized) [cytosol] + Periplasmic disulfide isomerase/thiol-disulphide oxidase (reduced) [periplasm]. Thiol:disulfide reductase (DsbG), encoded by dsbD [ECD_04006] and dsbG [ECD_00573]. MetaNetX MNXR104765.
- D-Mannitol [periplasm] + Phosphoenolpyruvate [cytosol] → D-Mannitol 1-phosphate [cytosol] + Pyruvate [cytosol]. Mannitol transport via PEP:Pyr PTS (periplasm), encoded by mtlA [ECD_03454] and ptsH [ECD_02315] and ptsI [ECD_02316]. MetaNetX MNXR101677.
- H+ [periplasm] + Thymidine [periplasm] → H+ [cytosol] + Thymidine [cytosol]. Thymidine transport in via proton symport (periplasm), encoded by nupC [ECD_02302] or nupG [ECD_02794]. Rhea 29957, 29958; MetaNetX MNXR104818.
- ATP [cytosol] + H2O [cytosol] + Thiamin [periplasm] → ADP [cytosol] + H+ [cytosol] + Phosphate [cytosol] + Thiamin [cytosol]. Thiamine transport via ABC system (periplasm), encoded by tbpA [ECD_00070] and thiP [ECD_00069] and yabJ [ECD_00068]. MetaNetX MNXR138862.
- H+ [periplasm] + Manganese [periplasm] → H+ [cytosol] + Manganese [cytosol]. Manganese (Mn+2) transport in via proton symport (periplasm), encoded by mntH [ECD_02301]. Rhea 29007, 29010; MetaNetX MNXR101681.
- H+ [periplasm] + Thymine [cytosol] → H+ [cytosol] + Thymine [periplasm]. Thymine transport out via proton antiport (periplasm), no gene assigned. MetaNetX MNXR104854.
- Phosphoenolpyruvate [cytosol] + Trehalose [periplasm] → Pyruvate [cytosol] + Alpha,alpha'-Trehalose 6-phosphate [cytosol]. Trehalose transport via PEP:Pyr PTS (periplasm) (EC 2.7.1.69), encoded by crr [ECD_02317] and ptsH [ECD_02315] and ptsI [ECD_02316] and treB [ECD_04108]. MetaNetX MNXR104931.
- H+ [periplasm] + L-Tryptophan [periplasm] ⇌ H+ [cytosol] + L-Tryptophan [cytosol]. L-tryptophan reversible transport via proton symport (periplasm), encoded by mtr [ECD_03028] or tnaB [ECD_03593] or yddG [ECD_01431] or aroP [ECD_00111]. Rhea 28882, 28881; MetaNetX MNXR104950.
- H+ [periplasm] + L-Valine [periplasm] ⇌ H+ [cytosol] + L-Valine [cytosol]. L-valine reversible transport via proton symport (periplasm), encoded by brnQ [ECD_00349] or (ygaH [ECD_02538] and ygaZ [ECD_02537]). MetaNetX MNXR105188.
- H+ [periplasm] + Uracil [periplasm] → H+ [cytosol] + Uracil [cytosol]. Uracil transport in via proton symport (periplasm), encoded by uraA [ECD_02389]. Rhea 29242, 29239; MetaNetX MNXR105148.
- H+ [periplasm] + Uracil [periplasm] ⇌ H+ [cytosol] + Uracil [cytosol]. Uracil transport in via proton symport (periplasm), encoded by ycdG [ECD_01009]. Rhea 29242, 29239; MetaNetX MNXR105148.
- H+ [periplasm] + L-Tyrosine [periplasm] ⇌ H+ [cytosol] + L-Tyrosine [cytosol]. L-tyrosine reversible transport via proton symport (periplasm), encoded by yddG [ECD_01431] or tyrP [ECD_01875] or aroP [ECD_00111] or pheP [ECD_00537]. Rhea 28876, 28875; MetaNetX MNXR105003.
- Urea [periplasm] ⇌ Urea [cytosol]. Urea transport via facilitate diffusion (periplasm), encoded by glpF [ECD_03812]. Rhea 32802, 32799; MetaNetX MNXR105156.
- H+ [periplasm] + Uridine [periplasm] → H+ [cytosol] + Uridine [cytosol]. Uridine transport in via proton symport (periplasm), encoded by nupC [ECD_02302] or nupG [ECD_02794]. Rhea 29953, 29954; MetaNetX MNXR105166.
- ATP [cytosol] + H2O [cytosol] + L-Valine [periplasm] → ADP [cytosol] + H+ [cytosol] + Phosphate [cytosol] + L-Valine [cytosol]. L-valine transport via ABC system (periplasm), encoded by livF [ECD_03303] and livG [ECD_03304] and livH [ECD_03306] and livJ [ECD_03309] and livM [ECD_03305]. Rhea 29805, 29803; MetaNetX MNXR105187.
- H+ [periplasm] + Xanthine [periplasm] → H+ [cytosol] + Xanthine [cytosol]. Xanthine transport in via proton symport (periplasm), encoded by yicE [ECD_03512] or ygfO [ECD_02715]. Rhea 29663, 29665; MetaNetX MNXR105227.
- Xanthine [periplasm] ⇌ Xanthine [cytosol]. Xanthine reversible transport (periplasm), no gene assigned. MetaNetX MNXR105226.
- 4-Hydroxy-L-threonine [periplasm] + H+ [periplasm] ⇌ 4-Hydroxy-L-threonine [cytosol] + H+ [cytosol]. 4-hydroxy-L-threonine transport, encoded by tdcC [ECD_02983]. MetaNetX MNXR95026.
- H+ [periplasm] + L-Xylulose [periplasm] → H+ [cytosol] + L-Xylulose [cytosol]. L-xylulose transport in via proton symport (periplasm), encoded by yiaM [ECD_03429] and yiaN [ECD_03430] and yiaO [ECD_03431]. MetaNetX MNXR138930.
- ATP [cytosol] + H2O [cytosol] + D-Xylose [periplasm] → ADP [cytosol] + H+ [cytosol] + Phosphate [cytosol] + D-Xylose [cytosol]. D-xylose transport via ABC system (periplasm), encoded by xylF [ECD_03418] and vsr and xylH [ECD_03420]. Rhea 29902, 29900; MetaNetX MNXR105268.
- H+ [periplasm] + D-Xylose [periplasm] → H+ [cytosol] + D-Xylose [cytosol]. D-xylose transport in via proton symport (periplasm), encoded by xylE [ECD_03903]. Rhea 28959, 28960; MetaNetX MNXR105271.
- 1-deoxy-D-xylulose [periplasm] + H+ [periplasm] → 1-deoxy-D-xylulose [cytosol] + H+ [cytosol]. 1-deoxy-d-xyluose transport, no gene assigned. MetaNetX MNXR97834.
- N-Acetyl-D-galactosamine [periplasm] + Phosphoenolpyruvate [cytosol] → N Acetyl D galactosamine 6 phosphate [cytosol] + Pyruvate [cytosol]. N-Acetyl-D-galactosamine transport via PEP:Pyr PTS  (periplasm), encoded by agaV [ECD_02998] and agaW [ECD_02999] and agaE [ECD_03000] and agaF [ECD_03001] and agaA [ECD_03002]. MetaNetX MNXR95243.
- L-Arabinose [periplasm] + ATP [cytosol] + H2O [cytosol] → ADP [cytosol] + L-Arabinose [cytosol] + H+ [cytosol] + Phosphate [cytosol]. L-arabinose transport via ABC system (periplasm) (EC 3.6.3.17), encoded by araF [ECD_01869] and araG [ECD_01868] and araH [ECD_01867]. MetaNetX MNXR95935.
- L-Arabinose [periplasm] + H+ [periplasm] ⇌ L-Arabinose [cytosol] + H+ [cytosol]. L-arabinose transport via proton symport (periplasm), encoded by araE [ECD_02689]. MetaNetX MNXR95936.
- L-Arabinose [cytosol] + H+ [periplasm] → L-Arabinose [periplasm] + H+ [cytosol]. L-arabinose transport via proton antiport (periplasm), encoded by sotB [ECD_01485]. MetaNetX MNXR95937.
- Citrate [cytosol] + H+ [periplasm] → Citrate [periplasm] + H+ [cytosol]. Citrate transport out via proton antiport (periplasm), no gene assigned. MetaNetX MNXR96747.
- Citrate [periplasm] + Succinate [cytosol] → Citrate [cytosol] + Succinate [periplasm]. Citrate transport via succinate antiport (periplasm), encoded by citT [ECD_00580]. Rhea 28837, 28836; MetaNetX MNXR96752.
- Succinate [cytosol] + L-tartrate [periplasm] ⇌ Succinate [periplasm] + L-tartrate [cytosol]. Tartrate/succinate antiporter (periplasm), encoded by ygjE [ECD_02933]. Rhea 29259, 29260; MetaNetX MNXR104723.
- 2 H+ [periplasm] + Succinate [periplasm] → 2 H+ [cytosol] + Succinate [cytosol]. Succinate transport via proton symport (2 H) (periplasm), encoded by dctA [ECD_03376]. Rhea 29305, 29306; MetaNetX MNXR104620.
- Succinate [cytosol] + D-tartrate [periplasm] → Succinate [periplasm] + D-tartrate [cytosol]. Succinate:D-tartrate antiporter (periplasm), encoded by dcuB [ECD_03994]. Rhea 34763, 34764; MetaNetX MNXR104642. Closed in the default model.
- 3 H+ [periplasm] + Succinate [periplasm] → 3 H+ [cytosol] + Succinate [cytosol]. Succintate transport via proton symport (3 H) (periplasm), encoded by dcuB [ECD_03994] or dcuA [ECD_04008]. MetaNetX MNXR104621.
- L-Aspartate [periplasm] + Succinate [cytosol] → L-Aspartate [cytosol] + Succinate [periplasm]. Succinate:aspartate antiporter (periplasm), encoded by dcuA [ECD_04008] or dcuB [ECD_03994] or dcuC [ECD_00591]. Rhea 29343, 29345; MetaNetX MNXR104611. Closed in the default model.
- H+ [periplasm] + Succinate [cytosol] → H+ [cytosol] + Succinate [periplasm]. Succinate transport out via proton antiport (periplasm), no gene assigned. MetaNetX MNXR104623.
- Fumarate [periplasm] + Succinate [cytosol] → Fumarate [cytosol] + Succinate [periplasm]. Succinate:fumarate antiporter (periplasm), encoded by dcuB [ECD_03994] or dcuC [ECD_00591] or dcuA [ECD_04008]. Rhea 29326, 29324; MetaNetX MNXR104633. Closed in the default model.
- L-Malate [periplasm] + Succinate [cytosol] → L-Malate [cytosol] + Succinate [periplasm]. Succinate:malate antiporter (periplasm), encoded by dcuA [ECD_04008] or dcuB [ECD_03994] or dcuC [ECD_00591]. Rhea 29329, 29327; MetaNetX MNXR97456. Closed in the default model.
- H+ [periplasm] + L-Malate [cytosol] → H+ [cytosol] + L-Malate [periplasm]. L-malate transport out via proton antiport (periplasm), no gene assigned. MetaNetX MNXR101373.
- 2 H+ [periplasm] + L-Malate [periplasm] → 2 H+ [cytosol] + L-Malate [cytosol]. Malate transport via proton symport (2 H) (periplasm), encoded by dctA [ECD_03376]. Rhea 29341, 29340; MetaNetX MNXR101370.
- 3 H+ [periplasm] + L-Malate [periplasm] → 3 H+ [cytosol] + L-Malate [cytosol]. Malate transport via proton symport (3 H) (periplasm), encoded by dcuB [ECD_03994] or dcuA [ECD_04008]. MetaNetX MNXR101371.
- 1,5-Diaminopentane [cytosol] + H+ [periplasm] + L-Lysine [periplasm] → 1,5-Diaminopentane [periplasm] + H+ [cytosol] + L-Lysine [cytosol]. Lysine/Cadaverine antiporter (periplasm), encoded by cadB [ECD_04003]. MetaNetX MNXR96445.
- H+ [periplasm] + L-Lysine [cytosol] → H+ [cytosol] + L-Lysine [periplasm]. L-lysine transport out via proton antiport (cytoplasm to periplasm), encoded by yggA [ECD_02754]. MetaNetX MNXR101267.
- ATP [cytosol] + H2O [cytosol] + L-Lysine [periplasm] → ADP [cytosol] + H+ [cytosol] + L-Lysine [cytosol] + Phosphate [cytosol]. L-lysine transport via ABC system (periplasm) (EC 3.6.3.21), encoded by argT [ECD_02235] and hisM [ECD_02232] and hisP [ECD_02231] and hisQ [ECD_02233]. Rhea 29887, 29888; MetaNetX MNXR101265.
- H+ [periplasm] + L-Lysine [periplasm] → H+ [cytosol] + L-Lysine [cytosol]. L-lysine transport in via proton symport (periplasm), encoded by lysP [ECD_02085]. Rhea 28913, 28914; MetaNetX MNXR101266.
- ATP [cytosol] + D-Carnitine [periplasm] + H2O [cytosol] → ADP [cytosol] + D-Carnitine [cytosol] + H+ [cytosol] + Phosphate [cytosol]. D-carnitine transport via ABC system (periplasm), encoded by proV [ECD_02533] and proW [ECD_02534] and proX [ECD_02535]. MetaNetX MNXR96902.
- D-Carnitine [periplasm] + H+ [periplasm] ⇌ D-Carnitine [cytosol] + H+ [cytosol]. D-carnitine outward transport (H+ antiport), encoded by proP [ECD_03982]. MetaNetX MNXR96903.
- D-Carnitine [cytosol] + L-Carnitine [periplasm] → D-Carnitine [periplasm] + L-Carnitine [cytosol]. L-carnitine/D-carnitine antiporter (periplasm), encoded by caiT [ECD_00044]. MetaNetX MNXR96909.
- ATP [cytosol] + L-Cysteine [cytosol] + H2O [cytosol] → ADP [cytosol] + L-Cysteine [periplasm] + H+ [cytosol] + Phosphate [cytosol]. L-cysteine export via ABC system (cytoplasm to periplasm) (EC 3.6.3.21), encoded by cydC [ECD_00890] and cydD [ECD_00891]. Rhea 32796, 32797; MetaNetX MNXR97026.
- ATP [cytosol] + L-Cysteine [periplasm] + H2O [cytosol] → ADP [cytosol] + L-Cysteine [cytosol] + H+ [cytosol] + Phosphate [cytosol]. L-cysteine uptake via ABC system (periplasm) (EC 3.6.3.21), no gene assigned. Rhea 32798, 32796; MetaNetX MNXR97025.
- L-Cysteine [cytosol] → L-Cysteine [periplasm]. L-cysteine export via facilitated transport, encoded by yfiK [ECD_02472] or eamA [ECD_01492]. Rhea 29655, 29656; MetaNetX MNXR97029.
- Formate [periplasm] + H+ [periplasm] → Formate [cytosol] + H+ [cytosol]. Formate transport via proton symport (uptake only, periplasm), encoded by focA [ECD_00908] or focB [ECD_02384]. MetaNetX MNXR99621.
- Formate [cytosol] → Formate [periplasm]. Formate transport via diffusion (cytoplasm to periplasm), encoded by focA [ECD_00908] or focB [ECD_02384]. Rhea 29681, 29680; MetaNetX MNXR99620.
- ATP [cytosol] + Reduced glutathione [cytosol] + H2O [cytosol] → ADP [cytosol] + Reduced glutathione [periplasm] + H+ [cytosol] + Phosphate [cytosol]. Glutathione export via ABC system (cytoplasm to periplasm), encoded by cydC [ECD_00890] and cydD [ECD_00891]. Rhea 29788, 29791; MetaNetX MNXR100447.
- ATP [cytosol] + Reduced glutathione [periplasm] + H2O [cytosol] → ADP [cytosol] + Reduced glutathione [cytosol] + H+ [cytosol] + Phosphate [cytosol]. Reduced glutathione via ABC system (periplasm), encoded by yliA [ECD_00796] and yliB [ECD_00797] and yliC [ECD_00798] and yliD [ECD_00799]. Rhea 29788, 29787; MetaNetX MNXR100448.
- H+ [periplasm] + Lactose [cytosol] → H+ [cytosol] + Lactose [periplasm]. Lactose transport via proton aniport (periplasm), encoded by setB [ECD_02099] or setA [ECD_00072] or sotB [ECD_01485]. Rhea 28864, 28866; MetaNetX MNXR101026.
- H+ [periplasm] + Lactose [periplasm] ⇌ H+ [cytosol] + Lactose [cytosol]. Lactose transport via proton symport (periplasm), encoded by lacY [ECD_00297]. Rhea 28869, 28868; MetaNetX MNXR101025.
- H+ [periplasm] + Melibiose [periplasm] → H+ [cytosol] + Melibiose [cytosol]. Melibiose transport in via symport (periplasm), encoded by melB [ECD_03991]. MetaNetX MNXR138587.
- H+ [periplasm] + Melibiose [cytosol] → H+ [cytosol] + Melibiose [periplasm]. Melibiose transport in via antiport (periplasm), encoded by sotB [ECD_01485]. MetaNetX MNXR138588.
- ATP [cytosol] + H2O [cytosol] + Spermidine [periplasm] → ADP [cytosol] + H+ [cytosol] + Phosphate [cytosol] + Spermidine [cytosol]. Spermidine transport via ABC system (periplasm) (EC 3.6.3.31), encoded by (potA [ECD_01124] and potB [ECD_01123] and potC [ECD_01122] and potD [ECD_01121]) or (ydcS [ECD_01397] and ydcT [ECD_01398] and ydcU [ECD_01399] and ydcV [ECD_01400]). Rhea 30000, 29999; MetaNetX MNXR104494.
- H+ [periplasm] + Spermidine [cytosol] → H+ [cytosol] + Spermidine [periplasm]. Spermidine transport out via proton antiport (periplasm), encoded by ydgE [ECD_01568] and ydgF [ECD_01569]. Rhea 28737, 28738; MetaNetX MNXR104497.
- ATP [cytosol] + H2O [cytosol] + L-Threonine [periplasm] → ADP [cytosol] + H+ [cytosol] + Phosphate [cytosol] + L-Threonine [cytosol]. L-threonine transport via ABC system (periplasm), encoded by livF [ECD_03303] and livG [ECD_03304] and livH [ECD_03306] and livJ [ECD_03309] and livM [ECD_03305]. MetaNetX MNXR104849.
- H+ [periplasm] + L-Threonine [cytosol] → H+ [cytosol] + L-Threonine [periplasm]. L-threonine efflux transport via proton antiport (periplasm), encoded by ybiF [ECD_00780] or rhtC [ECD_03702]. Rhea 28997, 28998; MetaNetX MNXR104851.
- H+ [periplasm] + L-Threonine [periplasm] ⇌ H+ [cytosol] + L-Threonine [cytosol]. L-threonine reversible transport via proton symport (periplasm), encoded by tdcC [ECD_02983]. Rhea 28886, 28885; MetaNetX MNXR104850.
- Sodium [periplasm] + L-Threonine [periplasm] → Sodium [cytosol] + L-Threonine [cytosol]. L-threonine  via sodium symport (periplasm), encoded by ygjU [ECD_02958]. MetaNetX MNXR104842.
- D Arabinose [periplasm] + H+ [periplasm] ⇌ D Arabinose [cytosol] + H+ [cytosol]. D-arabinose transport via proton symport (periplasm), encoded by araE [ECD_02689]. MetaNetX MNXR97148.
- D Arabinose [cytosol] + H+ [periplasm] → D Arabinose [periplasm] + H+ [cytosol]. D-arabinose transport via proton antiport (periplasm), encoded by sotB [ECD_01485]. MetaNetX MNXR97149.
- D Arabinose [periplasm] + ATP [cytosol] + H2O [cytosol] → ADP [cytosol] + D Arabinose [cytosol] + H+ [cytosol] + Phosphate [cytosol]. D-arabinose transport via ABC system (periplasm), encoded by araF [ECD_01869] and araG [ECD_01868] and araH [ECD_01867]. MetaNetX MNXR95934.

Subsystem: Transport, Inner Membrane